Pnpla7, patatin-like phospholipase domain containing 7 (Rattus norvegicus)
============================================================

Lipid-related gene in the LIPID MAPS Proteome Database (LMP012972). Gene ID 246246. UniProt Q5BK26.

Synonyms: Ntel; Ntel1; Nte-related;
Alternate names: patatin-like phospholipase domain-containing protein 7; NTE-related esterase; liver NTE-related protein 1; neuropathy target esterase like 1;
Map Location: 3p13
EC Number: 3.1.1.-
Summary: esterase; hydrolyzes phenyl valerate [RGD, Feb 2006]
Function: Serine hydrolase, whose specific chemical modification by certain organophosphorus (OP) compounds leads to distal axonopathy
Similarity: Belongs to the NTE family
Similarity: Contains 1 patatin domain
Similarity: Contains 3 cyclic nucleotide-binding domains
Subcellular Location: Membrane ; Single-pass membrane protein {ECO:0000305}. Nucleus membrane ; Single-pass membrane protein . Mitochondrion membrane {ECO:0000305}; Single-pass membrane protein . Lysosome membrane ; Single-pass membrane protein {ECO:0000305}. Microsome membrane ; Single-pass membrane protein . Note=Found in the nuclear, mitochondrial, lysosomal, and microsomal fractions
Tissue Specificity: Expressed in the brain, liver, kidney, lung and testis
KEGG pathways: Glycerophospholipid metabolism
GO function: carboxylic ester hydrolase activity (IMP)
GO process: lipid metabolic process (IEA)
GO component: endoplasmic reticulum (IEA); integral component of membrane (IEA); lysosome (IEA); mitochondrion (IEA); nucleus (IEA)
Domains: Acyl transferase/acyl hydrolase/lysophospholipase; Cyclic nucleotide-binding domain; Cyclic nucleotide-binding-like; Patatin/Phospholipase A2-related; RmlC-like jelly roll fold